CellML model, repository jmdowrick/Stimulated_electro-mechanical_intestine: A Single Cell Mathematical Model of the Ion Currents Underlying Sinoatrial Node Pacemaker Activity

Publication: PMID 8869126

This CellML model runs in COR and OpenCell to recreate the published results. The units have been checked and they are consistent.
ABSTRACT: The ionic currents underlying autorhythmicity of the mammalian sinoatrial node and their wider contribution to each phase of the action potential have been investigated in this study using a new single cell mathematical model. The new model provides a review and update of existing formulations of sinoatrial node membrane currents, derived from a wide range of electrophysiological data available in the literature. Simulations of spontaneous activity suggest that the dominant mechanism underlying pacemaker depolarisation is the inward background Na+ current, ib,Na. In contrast to previous models, the decay of the delayed rectifying K+ current, iK, was insignificant during this phase. Despite the presence of a pseudo-outward background current throughout the pacemaker range of potentials (Na-K pump+leak currents), the hyperpolarisation-activated current i(f) was not essential to pacemaker activity. A closer inspection of the current-voltage characteristics of the model revealed that the "instantaneous" time-independent current was inward for holding potentials in the pacemaker range, which rapidly became outward within 2 ms due to the inactivation of the L-type Ca2+ current, iCa,L. This suggests that reports in the literature in which the net background current is outward throughout the pacemaker range of potentials may be exaggerated. The magnitudes of the action potential overshoot and the maximum diastolic potential were determined largely by the reversal potentials of iCa,L and iK respectively. The action potential was sustained by the incomplete deactivation of iCa,L and the Na-Ca exchanger, iNaCa. Despite the incorporation of "square-root" activation by [K]o of all K+ currents, the model was unable to correctly simulate the response to elevated [K]o.
The original paper reference is cited below:
Ion Currents Underlying Sinoatrial Node Pacemaker Activity: A New Single Cell Mathematical Model, Socrates Dokos, Branko Celler, and Nigel Lovell, 1996, Theoretical Journal of Biology , 181, 245-272. PubMed ID: 8869126

Component Membrane
  values: V_m = -70.5156 voltage units, C_m = 26 capacitance units, I_stim = 0 current units, Cor = 2
  d(V_m)/dtime = (-Cor) * (I_Na + I_Ca + I_BK - I_stim) / C_m
Component d_Na
  values: tau_d_Na = 10.26 time units, d_Na = 0
  d_inf_Na = 1 / (1 + exp((V_m + 7) / (-5)))
  d(d_Na)/dtime = Cor * (d_inf_Na - d_Na) / tau_d_Na
Component f_Na
  values: tau_f_Na = 112.82 time units, f_Na = 0.9997
  f_inf_Na = 1 / (1 + exp((V_m + 37.4) / 4))
  d(f_Na)/dtime = Cor * (f_inf_Na - f_Na) / tau_f_Na
Component i_Na
  values: E_Na = 80 voltage units, G_Na = 28 conductance units
  I_Na = G_Na * f_Na * d_Na * (V_m - E_Na)
Component d_BK
  d_BK = 1 / (1 + exp(V_m / (-17) - 2 * ln(Ca_c / 0.001)))
Component i_BK
  values: E_K = -72 voltage units, G_max_BK = 1.2 conductance units
  I_BK = G_max_BK * d_BK * (V_m - E_K)
Component i_Ca
  values: E_Ca = -20 voltage units, G_MCa = 4 conductance units, q = 4, k_Ca = 0.94 millimolar
  G_Ca = G_MCa * Ca_c^q / (k_Ca^q + Ca_c^q)
  I_Ca = G_Ca * (V_m - E_Ca)
Component intracellular_Ca
  values: Ca_c = 0.2886 millimolar, Ca_s = 2.0014 millimolar, IP_3 = 0.3791 millimolar, V_0 = 0.0002145 millimolar per time units, V_1 = 0.00022094 per time units, V_M2 = 0.0049 millimolar per time units, n = 2, k_2 = 1 millimolar, V_M3 = 0.3224 millimolar per time units, w = 4, k_a = 0.9 millimolar, m = 4, k_r = 2 millimolar, o = 4, k_p = 0.65 millimolar, k_f = 5.85e-05 per time units, K = 0.0006435 per time units, beta = 0.000975 millimolar per time units, eta = 0.0389 per time units, V_M4 = 0.0004875 millimolar per time units, k_4 = 0.5 millimolar, u = 4, P_MV = 0.0325 millimolar per time units, k_v = -68 voltage units, r = 8
  V_in = V_0 + V_1 * IP_3
  V_2 = V_M2 * Ca_c^n / (k_2^n + Ca_c^n)
  V_3 = V_M3 * Ca_c^w / (k_a^w + Ca_c^w) * Ca_s^m / (k_r^m + Ca_s^m) * IP_3^o / (k_p^o + IP_3^o)
  d(IP_3)/dtime = Cor * (beta - eta * IP_3 - V_M4 * IP_3^u / (k_4^u + IP_3^u) + P_MV * (1 - V_m^r / (k_v^r + V_m^r)))
  d(Ca_s)/dtime = Cor * (V_2 - V_3 - k_f * Ca_s)
  d(Ca_c)/dtime = Cor * (V_in - V_2 + V_3 + k_f * Ca_s - K * Ca_c)